# 2,3-Dimercaptopropane-1-sulfonic acid
KEGG compound C10922
Also called: DMPS

## Properties
  Formula: C3H8O3S3
  Exact mass: 187.9636
  Mol weight: 188.30

## Cross-references
  CAS: 74-61-3
  PubChem: 13105
  ChEBI: 888
  NIKKAJI: J399.062A
